Correlation network between DEGs and DAMs of tryptophan metabolism pathway (ko00380) (a), Alpha-linoleic acid metabolism (ko00592) (b), and isoquinoline alkaloid biosynthesis (ko00950) (c)
Genome-wide transcriptional and metabolic responses of Eschscholzia californica to salt stress. Zhuo Huang, et al. BMC Plant Biol. 2026;26(NA). PMC12924282, F9

Correlation network between DEGs and DAMs of tryptophan metabolism pathway (ko00380) (a), α-linoleic acid metabolism (ko00592) (b), and isoquinoline alkaloid biosynthesis (ko00950) (c). Green nodes indicated DEGs, and red nodes indicated DAMs. Gray line indicated positive correlation and red line indicated negative correlation, respectively
